One subsystem of iEC1368_DH5a, a genome-scale metabolic model of Escherichia coli DH5[alpha]: 14 reactions and 15 genes.
The model file names no subsystems; reactions are grouped by the subsystem or pathway that their identifiers have in BiGG, VMH, KEGG or MetaCyc, so a group may be only a fragment of its pathway.

1. D-serine dehydrogenase
   Nicotinamide adenine dinucleotide phosphate + D-Serine <-> 2-Aminomalonate semialdehyde + H+ + Nicotinamide adenine dinucleotide phosphate - reduced  (cytosol)
   Genes: YdfG
   Rhea 30107, 30109; MetaNetX MNXR97797

2. L-serine dehydrogenase, EC 1.1.1.276
   Nicotinamide adenine dinucleotide phosphate + L-Serine <-> 2-Aminomalonate semialdehyde + H+ + Nicotinamide adenine dinucleotide phosphate - reduced  (cytosol)
   Genes: YdfG
   Rhea 21596, 21599; KEGG R06126; MetaNetX MNXR101242

3. Glycerate kinase, EC 2.7.1.31, 2.7.1.165
   ATP + (R)-Glycerate -> D-Glycerate 2-phosphate + ADP + H+  (cytosol)
   Genes: GarK
   Rhea 27380, 27378; KEGG R08572; MetaNetX MNXR100329

4. N-methyltryptophan oxidase, EC 1.5.3.2
   N-Methyltryptophan + H2O + O2 -> Formaldehyde + Hydrogen peroxide + L-Tryptophan  (cytosol)
   Genes: SolA
   Rhea 28009, 28008; MetaNetX MNXR101761

5. Phosphoglycerate dehydrogenase, EC 1.1.1.95
   3-Phospho-D-glycerate + Nicotinamide adenine dinucleotide -> 3-Phosphohydroxypyruvate + H+ + Nicotinamide adenine dinucleotide - reduced  (cytosol)
   Genes: SerA
   Rhea 12644, 12643; KEGG R01513; MetaNetX MNXR102527

6. Phosphoserine transaminase, EC 2.6.1.52
   3-Phosphohydroxypyruvate + L-Glutamate -> 2-Oxoglutarate + O-Phospho-L-serine  (cytosol)
   Genes: SerC
   Rhea 14331, 14329; KEGG R04173; MetaNetX MNXR103225

7. Phosphoserine phosphatase (L-serine), EC 3.1.3.3
   H2O + O-Phospho-L-serine -> Phosphate + L-Serine  (cytosol)
   Genes: SerB
   Rhea 21208, 21211; KEGG R00582; MetaNetX MNXR103260

8. Glycine hydroxymethyltransferase, reversible, EC 2.1.2.1
   L-Serine + 5,6,7,8-Tetrahydrofolate <-> Glycine + H2O + 5,10-Methylenetetrahydrofolate  (cytosol)
   Genes: GlyA
   Rhea 15481, 15483; KEGG R00945; MetaNetX MNXR100142

9. Glycine C-acetyltransferase, EC 2.3.1.29, 2.3.1.37
   Acetyl-CoA + Glycine <-> L-2-Amino-3-oxobutanoate + Coenzyme A  (cytosol)
   Genes: Kbl
   Rhea 20736, 20737; KEGG R00371; MetaNetX MNXR100313

10. L-serine deaminase, EC 4.3.1.15, 4.3.1.19, 4.3.1.17
   L-Serine -> Ammonium + Pyruvate  (cytosol)
   Genes: TdcG or SdaA or SdaB or TnaA
   Rhea 19170, 19169; KEGG R00220, R00223; MetaNetX MNXR104339

11. Phospho-L-serine phosphatase (periplasmic), EC 3.1.3.3
   H2O + O-Phospho-L-serine -> Phosphate + L-Serine  (periplasm)
   Genes: AphA
   Rhea 21208, 21211; KEGG R00582; MetaNetX MNXR103260

12. Sarcosine oxidase, EC 1.5.3.1
   H2O + O2 + Sarcosine -> Formaldehyde + Glycine + Hydrogen peroxide  (cytosol)
   Genes: SolA
   Rhea 13315, 13314; KEGG R00610; MetaNetX MNXR104272

13. D-serine deaminase, EC 4.3.1.18
   D-Serine -> Ammonium + Pyruvate  (cytosol)
   Genes: DsdA
   Rhea 13980, 13979; KEGG R00221; MetaNetX MNXR104338

14. L-threonine dehydrogenase, EC 1.1.1.103
   Nicotinamide adenine dinucleotide + L-Threonine -> L-2-Amino-3-oxobutanoate + H+ + Nicotinamide adenine dinucleotide - reduced  (cytosol)
   Genes: Tdh
   Rhea 13161, 13164; KEGG R01465; MetaNetX MNXR103402

Subsystem: Glycine and Serine Metabolism